UctR regulon
Thermotoga sp. RQ2, RegPrecise 3

Biological process: Sugar utilization
Regulator family: RpiR
Regulator locus tag: TRQ2_0607
Regulog: UctR - Thermotogales
Regulator type: Transcription factor
Regulation mode: repressor
Size: 6 genes in 1 operons
Method: comparative genomics reconstruction; positions are relative to the first gene's start codon

Regulated operons:
Operon uctP-uctM-uctQ-TM0325-uctR-TM0327
  Site: GAAAAAAATATTTTTACC at -34 (score 6.5)
  uctP (TRQ2_0611): Unknown carbohydrate transporter from TRAP family, substrate-binding component UctP
  uctM (TRQ2_0610): Unknown carbohydrate transporter from TRAP family, small transmembrane component UctM
  uctQ (TRQ2_0609): Unknown carbohydrate transporter from TRAP family, large transmembrane component UctQ
  TM0325 (TRQ2_0608): Predicted sugar dehydrogenase TM0325
  uctR (TRQ2_0607): Unknown carbohydrate utilization transcriptional regulator UctR, RpiR
  TM0327 (TRQ2_0606): phosphoglycerate dehydrogenase TM0327, putative
